MNXR154883: BIOMASS OtherSOLUTES reduced

Reaction: 1gOtherSolutes r (MNXM1091671) = BIOMASS + 0.000223 (6R)-10-formyltetrahydrofolate (MNXM1102376) + 2.5e-05 [2Fe-2S](2+) (MNXM1107419) + 0.03327 putrescine (MNXM118) + 0.000223 (6S)-5-methyl-5,6,7,8-tetrahydrofolate (MNXM1363963) + 0.006388 Fe(2+) (MNXM1370983) + 0.007428 Fe(3+) (MNXM1370984) + 3e-06 Lipoate (protein bound) (MNXM147499) + 0.000658 Mn(2+) (MNXM2255) + 0.000223 heme b (MNXM249) + 0.000223 thiamine diphosphate (MNXM256) + 0.000223 riboflavin (MNXM270) + 1.9895 Na(+) (MNXM27) + 2e-06 biotin (MNXM304) + 0.000223 chorismate (MNXM337) + 0.004126 sulfate (MNXM58) + 0.008253 Mg(2+) (MNXM653) + 0.000324 Zn(2+) (MNXM729215) + 0.012379 NH4(+) (MNXM729302) + 0.000223 thiamine (MNXM730135) + 0.000248 [4Fe-4S](2+) cluster (MNXM732007) + 0.004952 chloride (MNXM735978) + 0.18569 K(+) (MNXM95)
Not balanced or not checked.
Compounds:
- 1gOtherSolutes r (MNXM1091671; biggM:1gOtherSolutes_r)
- BIOMASS (BIOMASS; mnx:BIOMASS)
- (6R)-10-formyltetrahydrofolate (MNXM1102376; chebi:195366), C20H21N7O7, charge -2, SMILES NC1=NC2=C(N[C@@H](CN(C=O)C3=CC=C(C(=O)N[C@@H](CCC(=O)[O-])C(=O)[O-])C=C3)CN2)C(=O)N1
- [2Fe-2S](2+) (MNXM1107419; chebi:33737), Fe2S2, charge 2, SMILES S1[Fe+]S[Fe+]1
- putrescine (MNXM118; chebi:326268), C4H14N2, charge 2, SMILES [NH3+]CCCC[NH3+]
- (6S)-5-methyl-5,6,7,8-tetrahydrofolate (MNXM1363963; chebi:18608), C20H23N7O6, charge -2, SMILES CN1C2=C(N=C(N)NC2=O)NC[C@@H]1CNC1=CC=C(C(=O)N[C@@H](CCC(=O)[O-])C(=O)[O-])C=C1
- Fe(2+) (MNXM1370983; chebi:29033), Fe, charge 2, SMILES [Fe+2]
- Fe(3+) (MNXM1370984; chebi:29034), Fe, charge 3, SMILES [Fe+3]
- Lipoate (protein bound) (MNXM147499; biggM:lipopb)
- Mn(2+) (MNXM2255; chebi:29035), Mn, charge 2, SMILES [Mn+2]
- heme b (MNXM249; chebi:60344), C34H30FeN4O4, charge -2, SMILES C=CC1=C(C)C2=CC3=C(C=C)C(C)=C4C=C5C(C)=C(CCC(=O)[O-])C6=[N+]5[Fe-2]5(N7C(=CC1=[N+]25)C(C)=C(CCC(=O)[O-])C7=C6)N43
- thiamine diphosphate (MNXM256; chebi:58937), C12H16N4O7P2S, charge -2, SMILES CC1=NC(N)=C(C[N+]2=CSC(CCOP(=O)([O-])OP(=O)([O-])[O-])=C2C)C=N1
- riboflavin (MNXM270; chebi:57986), C17H19N4O6, charge -1, SMILES CC1=C(C)C=C2C(=C1)N=C1C(=O)[N-]C(=O)N=C1N2C[C@H](O)[C@H](O)[C@H](O)CO
- Na(+) (MNXM27; chebi:29101), Na, charge 1, SMILES [Na+]
- biotin (MNXM304; chebi:57586), C10H15N2O3S, charge -1, SMILES O=C([O-])CCCC[C@@H]1SC[C@@H]2NC(=O)N[C@@H]21
- chorismate (MNXM337; chebi:29748), C10H8O6, charge -2, SMILES C=C(O[C@@H]1C=C(C(=O)[O-])C=C[C@H]1O)C(=O)[O-]
- sulfate (MNXM58; chebi:16189), O4S, charge -2, SMILES O=S(=O)([O-])[O-]
- Mg(2+) (MNXM653; chebi:18420), Mg, charge 2, SMILES [Mg+2]
- Zn(2+) (MNXM729215; chebi:29105), Zn, charge 2, SMILES [Zn+2]
- NH4(+) (MNXM729302; chebi:28938), H4N, charge 1, SMILES [H][N+]([H])([H])[H]
- thiamine (MNXM730135; chebi:18385), C12H17N4OS, charge 1, SMILES CC1=NC=C(C[N+]2=CSC(CCO)=C2C)C(N)=N1
- [4Fe-4S](2+) cluster (MNXM732007; chebi:33722), H4Fe4S4, charge 2, SMILES [H]S12[Fe]3S4([H])[Fe]1S1([H])[Fe+]2S3([H])[Fe+]41
- chloride (MNXM735978; chebi:17996), Cl, charge -1, SMILES [Cl-]
- K(+) (MNXM95; chebi:29103), K, charge 1, SMILES [K+]

The same reaction in each source database:
- BiGG BIOMASS_OtherSOLUTES_reduced (BIOMASS OtherSOLUTES reduced): 1gOtherSolutes_r = BIOMASS + 0.000223 10-Formyltetrahydrofolate + 2.5e-05 [2Fe-2S] iron-sulfur cluster + 0.000248 [4Fe-4S] iron-sulfur cluster + 0.000223 5-Methyltetrahydrofolate + 2e-06 Biotin + 0.000223 Chorismate + 0.004952 Chloride + 0.006388 Fe2+ mitochondria + 0.007428 Iron (Fe3+) + 0.18569 Potassium + 3e-06 Lipoate (protein bound) + 0.008253 Magnesium + 0.000658 Manganese + 1.9895 Sodium + 0.012379 Ammonium + 0.000223 Protoheme C34H30FeN4O4 + 0.03327 Putrescine + 0.000223 Riboflavin C17H20N4O6 + 0.004126 Sulfate + 0.000223 Thiamin + 0.000223 Thiamine diphosphate + 0.000324 Zinc
